Organism: Vibrio harveyi ATCC BAA-1116
Source: RegPrecise 3
Regulator type: Transcription factor
Regulation mode: repressor (activator)
Size: 94 genes in 45 operons
Method: comparative genomics reconstruction; positions are relative to the first gene's start codon

Regulated operons:
Operon viuA
  Site: AAATGATAATTATTGATATTT at -134 (score 5.2)
  viuA (VIBHAR_01762): Ferric aerobactin receptor, TonB-dependent
Operon hutW-huvX-hutZ
  Sites: TATTGCTAATCATTATCAACT at -154 (score 5.3); AAATAAGATCAATTATCAATT at -109 (score 5.6)
  hutW (VIBHAR_05245): Radical SAM family protein HutW, similar to coproporphyrinogen III oxidase, oxygen-independent, associated with heme uptake
  huvX (VIBHAR_05246): Putative heme iron utilization protein
  hutZ (VIBHAR_05247): Pyridoxamine 5'-phosphate oxidase-related putative heme iron utilization protein # hutZ
Operon vibF
  Sites: TATTGTAAATGATTATTGTTT at -69 (score 4.6); AAATGATTATTGTTTGCAAAA at -63 (score 4.4)
  vibF (VIBHAR_02101): nonribosomal peptide synthetase VibF
Operon VCA0743
  Sites: AATTAATAATAATTCTCATTT at -311 (score 6); TAATAATTCTCATTTTCAATA at -305 (score 4.4)
  VCA0743 (VIBHAR_06129): uroporphyrinogen decarboxylase
Operon sodA
  Sites: AGTTGATAATGATTTTCATTA at -57 (score 5.5); TAATGATTTTCATTAACATTA at -51 (score 4.8)
  sodA (VIBHAR_00151): Manganese superoxide dismutase (EC 1.15.1.1)
Operon COG3315
  Site: TATTGAGATTTATTATCATCT at -57 (score 5.5)
  COG3315 (VIBHAR_00267): O-Methyltransferase involved in polyketide biosynthesis
Operon VC0426
  Site: TAATGATAATAATTCTCAATA at -60 (score 6)
  VC0426 (VIBHAR_03638): Predicted membrane protein
Operon COG2132
  Site: AACTGAGAATCATTATTAATA at -65 (score 5.4)
  COG2132 (VIBHAR_00368): Multicopper oxidase
Operon hutA
  Site: GAATGATAGTAATTACCATTT at -81 (score 5.2)
  hutA (VIBHAR_05789): TonB-dependent heme and hemoglobin receptor HutA ; TonB-dependent hemin , ferrichrome receptor
Operon VV20793-VV20794
  Sites: AAATGAAAACAAGTCGCACTT at -73 (score 4.8); AATTGATAATTAATTTCATTT at -50 (score 5.8)
  VV20793 (VIBHAR_05095): Conserved hypothetical protein
  VV20794 (VIBHAR_05094): ABC transporter, ATP-binding protein
Operon VIBHAR_06301-VV21338
  Site: AAATGAGAATTAGTTTCGTTA at -2 (score 4.9)
  VIBHAR_06301: hypothetical protein
  VV21338 (VIBHAR_06300): HTH-type transcription regulator, AraC-family
Operon VV20830
  Site: AAATGATAATTAATCCTATCA at -111 (score 5.1)
  VV20830 (VIBHAR_02109): Non-ribosomal peptide synthetase modules, siderophore biosynthesis # vulnibactin-specific
Operon VV20568-VV20567-VV20566-VV20565
  Site: CAATGTAAATGGTTCTCAATT at -197 (score 4.6)
  VV20568 (VIBHAR_06272): Cytochrome c oxidase polypeptide II (EC 1.9.3.1)
  VV20567 (VIBHAR_06271): Cytochrome c oxidase polypeptide I (EC 1.9.3.1)
  VV20566 (VIBHAR_06270): Cytochrome oxidase biogenesis protein Cox11-CtaG, copper delivery to Cox1
  VV20565 (VIBHAR_06269): Cytochrome c oxidase polypeptide III (EC 1.9.3.1)
Operon PF10952
  Site: ACTTGATAATAATTATCGTTT at -58 (score 5.3)
  PF10952 (VIBHAR_02989): Protein of unknown function (DUF2753)
Operon VIBHAR_03036-PF00106
  Sites: AATTGATAATGATTTTCAATA at -41 (score 5.7); TAATGATTTTCAATATCAATT at -35 (score 5)
  VIBHAR_03036: hypothetical protein
  PF00106 (VIBHAR_03037): Short chain dehydrogenase
Operon VC0773-VC0772
  Sites: TAATGCGAGTGATAATTATTA at -119 (score 4.6); GAGTGATAATTATTATCAAAA at -113 (score 5); AAATGAGAAGGGATCTCATTT at -50 (score 5.3)
  VC0773 (VIBHAR_01398): Isochorismate synthase (EC 5.4.4.2) of siderophore biosynthesis # Vibriobactin-specific
  VC0772 (VIBHAR_01399): 2,3-dihydroxybenzoate-AMP ligase (EC 2.7.7.58) # Vibriobactin-specific, VibE
Operon COG2910
  Site: TGATGTAAAGTATTCTCATTA at -46 (score 4.5)
  COG2910 (VIBHAR_02532): Putative NADH-flavin reductase
Operon feoA-feoB-feoC
  Site: TAATAATAATATTTATCATTA at -42 (score 5.7)
  feoA (VIBHAR_01363): Ferrous iron transport protein A
  feoB (VIBHAR_01364): Ferrous iron transport protein B
  feoC (VIBHAR_01365): Ferrous iron transport protein C
Operon fhuA-fhuD-fhuB
  Site: AAATGAGATTTATTACTATTT at -48 (score 5.6)
  fhuA (VIBHAR_06299): TonB-dependent outer membrane receptor for iron siderophores
  fhuD (VIBHAR_06298): Ferrichrome-binding periplasmic protein precursor (TC 3.A.1.14.3)
  fhuB (VIBHAR_06297): Ferrichrome transport system permease protein FhuB
Operon fepB-fepD-fepD-fepC-fepA
  Site: TATTGATATTACTTCTCAGTT at -95 (score 5)
  fepB (VIBHAR_06007): ABC-type Fe3+-siderophores transport systems, periplasmic component
  fepD (VIBHAR_06008): ABC-type Fe3+-siderophore transport system, permease component
  fepD (VIBHAR_06009): ABC-type Fe3+-siderophore transport system, permease component
  fepC (VIBHAR_06010): ABC-type Fe3+-siderophores transport system, ATPase component
  fepA (VIBHAR_06011): TonB-dependent ferric achromobactin receptor
Operon VV1_2646
  Site: TAATAGGACTTATTCTCAATT at -24 (score 4.9)
  VV1_2646 (VIBHAR_02349): ABC-type multidrug transport system, ATPase and permease component
Operon irpA
  Site: AAATAAGAATAATTAGCACTA at -51 (score 5.5)
  irpA (VIBHAR_02715): Iron-regulated protein A precursor
Operon nrfB-nfrC-nfrC-nrfD
  Sites: AAATAAGAATTGATGTCATTT at -118 (score 5.2); AATTGAGAATAGTTATCAATT at -46 (score 5.9)
  nrfB (VIBHAR_02726): Cytochrome c-type protein NrfB precursor
  nfrC (VIBHAR_02725): Putative nitrite reductase, Fe-S protein (NrfC)
  nfrC (VIBHAR_02724): Putative nitrite reductase, Fe-S protein (NrfC)
  nrfD (VIBHAR_02723): Putative nitrate reductase, formate dependent (NrfD)
Operon ptrB-hutR-VIBHAR_05129-VIBHAR_05130-VCA0065-VCA0065-VCA0066-VCA0066-VCA0067
  Site: AAATGATAATTGATCTCATTT at -80 (score 5.9)
  ptrB (VIBHAR_05127): Protease II (EC 3.4.21.83)
  hutR (VIBHAR_05128): TonB-dependent heme receptor HutR
  VIBHAR_05129: hypothetical protein
  VIBHAR_05130: hypothetical protein
  VCA0065 (VIBHAR_05131): Hypothetical with regulatory P domain of a subtilisin-like proprotein convertase
  VCA0065 (VIBHAR_05132): Hypothetical with regulatory P domain of a subtilisin-like proprotein convertase
  VCA0066 (VIBHAR_05133): Hypothetical protein in cluster with HutR, VCA0066 homolog
  VCA0066 (VIBHAR_05134): Hypothetical protein in cluster with HutR, VCA0066 homolog
  VCA0067 (VIBHAR_05135): Hypothetical protein in cluster with HutR, VCA0067 homolog
Operon tonB-hmu-exbB-hmu-exbD-hmu-hmuT-hmuU-hmuV
  Sites: AATTGATAATTGATCTTATTT at -79 (score 5.6); AGTTGATAATGATTAGCAATA at -34 (score 5.3)
  tonB-hmu (VIBHAR_05244): Periplasmic protein TonB involved in hemin uptake
  exbB-hmu (VIBHAR_05243): TonB system transport protein ExbB involved in hemin uptake
  exbD-hmu (VIBHAR_05242): TonB system transport protein ExbD involved in hemin uptake
  hmuT (VIBHAR_05241): Hemin ABC transporter, periplasmic hemin-binding protein
  hmuU (VIBHAR_05240): Hemin ABC transporter, permease component
  hmuV (VIBHAR_05239): Hemin ABC transporter, ATP-binding subunit
Operon ppaC
  Sites: AAATGGTAATAATTCTCATTA at -191 (score 5.9); AAGTGAGAATTATTCGCAATA at -165 (score 5.5)
  ppaC (VIBHAR_01860): Manganese-dependent inorganic pyrophosphatase (EC 3.6.1.1)
Operon VIBHAR_06920
  Site: GAAAGAGAATTGTTATCAAAA at 4 (score 4.4)
  VIBHAR_06920: Siderophore-interacting protein ViuB
Operon VIBHAR_03251
  Site: AATTAATAATCATTCTCAAAA at -81 (score 5.1)
  VIBHAR_03251: hypothetical protein
Operon viuB
  Site: GAAAGAGAATTGTTATCAAAA at 4 (score 4.4)
  viuB (VIBHAR_06920): Siderophore-interacting protein ViuB
Operon vctP-vctD-vctB-vctC
  Site: GCATGATAACGGATCTCATTA at -31 (score 4.7)
  vctP (VIBHAR_06135): iron(III) ABC transporter, periplasmic iron-compound-binding protein
  vctD (VIBHAR_06134): Iron(III) ABC transporter, permease protein
  vctB (VIBHAR_06133): Iron(III) ABC transporter, permease protein
  vctC (VIBHAR_06132): Iron(III) ABC transporter, ATP-binding protein
Operon vctD-vctB
  Site: TGATAGGATTAATTATCATTT at -320 (score 5.1)
  vctD (VIBHAR_02108): Iron(III) ABC transporter, permease protein
  vctB (VIBHAR_02107): Iron(III) ABC transporter, permease protein
Operon COG3016
  Site: TAACGCTAATTATTCTCATTA at -80 (score 5.4)
  COG3016 (VIBHAR_03054): Conserved hypothetical iron-regulated protein
Operon VCA0575
  Site: AAATGGTAATTACTATCATTC at -173 (score 5.2)
  VCA0575 (VIBHAR_05788): Transcriptional regulator, LysR family
Operon VC1572-fumC
  Sites: TATTGATAATAATTATCATTA at -41 (score 6.1); TGATAATAATTATCATTATCT at -38 (score 4.5)
  VC1572 (VIBHAR_00162): hypothetical protein
  fumC (VIBHAR_00163): Fumarate hydratase class II (EC 4.2.1.2)
Operon VC0074
  Site: AACTAAGAATTATTATTATTA at -78 (score 5.5)
  VC0074 (VIBHAR_00530): conserved hypothetical protein
Operon fhuE-PF11932-exbB1-exbB2-exbD2-tonB-VC1543
  Site: AAATGGTAATAGTTGTCATTT at -97 (score 5.4)
  fhuE (VIBHAR_06761): Putative ferrichrome-iron receptor
  PF11932 (VIBHAR_06760): hypothetical protein
  exbB1 (VIBHAR_06759): Biopolymer transport protein ExbB-related protein
  exbB2 (VIBHAR_06758): TonB system transport protein ExbB2
  exbD2 (VIBHAR_06757): TonB system transport protein ExbD2
  tonB (VIBHAR_06756): Periplasmic protein TonB
  VC1543 (VIBHAR_06755): TPR domain protein, putative component of TonB system
Operon VV21178
  Sites: TAATGATAATGATAATGATTA at -46 (score 5); TAATGATAATGATTATCTTTT at -40 (score 5.7)
  VV21178 (VIBHAR_07043): ABC-type dipeptide/oligopeptide/nickel transport system, ATPase component
Operon fbpA-fbpB-fbpC
  Site: AACTGATAAACGTTATCATTA at -41 (score 5.3)
  fbpA (VIBHAR_03435): Ferric iron ABC transporter, iron-binding protein
  fbpB (VIBHAR_03434): Ferric iron ABC transporter, permease protein
  fbpC (VIBHAR_03433): Ferric iron ABC transporter, ATP-binding protein
Operon PF11449
  Sites: TATTGCGAATAATTCTCACTT at -62 (score 5.5); TAATGAGAATTATTACCATTT at -36 (score 5.9)
  PF11449 (VIBHAR_01859): Predicted manganese transporter, 11 TMS
Operon mntH
  Site: AGGTGATATTGATTCTCATTT at -66 (score 5.3)
  mntH (VIBHAR_04897): Manganese transport protein MntH
Operon VCA1041
  Site: AATTGAGAACCATTTACATTG at -93 (score 4.6)
  VCA1041 (VIBHAR_06273): Phosphomannomutase
Operon torS
  Site: AAATGATAATAGTTATAATCT at -2 (score 5.3)
  torS (VIBHAR_05136): Methyl-accepting chemotaxis protein
Operon VIBHAR_01763-VIBHAR_01766-VIBHAR_01767
  Site: AAATATCAATAATTATCATTT at -29 (score 5.2)
  VIBHAR_01763: Iron(III) dicitrate transport system, periplasmic iron-binding protein FecB (TC 3.A.1.14.1)
  VIBHAR_01766: Ferrichrome transport ATP-binding protein FhuC (TC 3.A.1.14.3)
  VIBHAR_01767: hypothetical protein
Operon VIBHAR_06888
  Site: AATTGATATACATTCTCTTTT at -48 (score 4.9)
  VIBHAR_06888: hypothetical protein
Operon bfd-bfr
  Site: TAACAAGAACGATTCTTGTTT at -58 (score 4.5)
  bfd (VIBHAR_00053): Bacterioferritin-associated ferredoxin
  bfr (VIBHAR_00052): Bacterioferritin

Regulon: Fur regulon
Biological process: Iron homeostasis
Effector: Iron ion, (Fe2+)
Regulator family: FUR
Regulator locus tag: VIBHAR_01339
Regulog: Fur - Vibrionales
